Organism: Homo sapiens

Receptors in cell-cell communication lists:
[this ligand] (Cell surface glycoprotein MUC18): listed by ConnectomeDB2025, ICELLNET v2, connectomeDB2020; Cell adhesion; plasma membrane ligand; PMID 17982057
CD226 (CD226 antigen): listed by Cellinker (via LIANA), NicheNet v2
CNTN1 (Contactin-1): listed by Cellinker (via LIANA), NicheNet v2
TMEM132A (Transmembrane protein 132A): listed by Cellinker (via LIANA), NicheNet v2
FGFR4 (Fibroblast growth factor receptor 4): listed by NicheNet v2

Ligand: MCAM
Protein name: Cell surface glycoprotein MUC18